Molybdopterin biosynthesis in Bordetella avium (strain 197N)

Class: Cofactor biosynthesis

Member: Cyclic pyranopterin monophosphate synthase, gene moaC (BAV0826), UniProt Q2KWG1, EC 4.6.1.17
  (8S)-3',8-cyclo-7,8-dihydroguanosine 5'-triphosphate = cyclic pyranopterin phosphate + diphosphate [RHEA:49580]
  Function: Catalyzes the conversion of (8S)-3',8-cyclo-7,8-dihydroguanosine 5'-triphosphate to cyclic pyranopterin monophosphate (cPMP).
  Evidence for the pathway: by sequence model
